A KEGG ortholog group

Pathways
* Cytoskeleton in muscle cells (map04820)
* Hypertrophic cardiomyopathy (map05410)
* Arrhythmogenic right ventricular cardiomyopathy (map05412)
* Dilated cardiomyopathy (map05414)
* Viral myocarditis (map05416)

Diseases
* Sarcoglycanopathies (H00565)
* Limb-girdle muscular dystrophy (H00593)

Name of this ortholog: beta-sarcoglycan
KEGG ortholog K12566
Symbol: SGCB

Genes in model organisms
* Homo sapiens (human): SGCB
* Mus musculus (house mouse): Sgcb
* Drosophila melanogaster (fruit fly): Scgbeta
* Caenorhabditis elegans (nematode): sgcb-1
* Rattus norvegicus (rat): Sgcb
* Danio rerio (zebrafish): sgcb

References
* Lim LE et al. Beta-sarcoglycan: characterization and role in limb-girdle muscular dystrophy linked to 4q12. Nat Genet 11:257-65 (1995) PMID:7581448
